1,4-bis(2-(3,5-dichloropyridyloxy))benzene
Pusa sibirica, Comparative Toxicogenomics Database, MeSH C028474

1,4-bis(2-(3,5-dichloropyridyloxy))benzene binds to protein:
- NR1I3 (PMID 23015691)
